MNXR168579: reaction in the MetaNetX namespace

Reaction: H(+) + 1,2-dihexadecanoyl-sn-glycero-3-phosphate + choline = 1,2-dihexadecanoyl-sn-glycero-3-phosphocholine + H2O
Mass and charge balanced.
Compounds:
- H(+) (MNXM1; mnx:PROTON), H, charge 1, SMILES [H+]
- 1,2-dihexadecanoyl-sn-glycero-3-phosphate (MNXM731668; chebi:72859), C35H67O8P, charge -2, SMILES CCCCCCCCCCCCCCCC(=O)OC[C@H](COP(=O)([O-])[O-])OC(=O)CCCCCCCCCCCCCCC
- choline (MNXM90; chebi:15354), C5H14NO, charge 1, SMILES C[N+](C)(C)CCO
- 1,2-dihexadecanoyl-sn-glycero-3-phosphocholine (MNXM32122; chebi:72999), C40H80NO8P, charge 0, SMILES CCCCCCCCCCCCCCCC(=O)OC[C@H](COP(=O)([O-])OCC[N+](C)(C)C)OC(=O)CCCCCCCCCCCCCCC
- H2O (WATER; mnx:WATER), H2O, charge 0, SMILES [H]O[H]

The same reaction in each source database:
- Rhea 44872: 1,2-dihexadecanoyl-sn-glycero-3-phosphocholine + H2O = 1,2-dihexadecanoyl-sn-glycero-3-phosphate + choline + H(+)
